Relations of Homo sapiens betaine aldehyde in HumanCyc, through Pathway Commons
Pathway Commons derived these pairs by rule from the database's reactions. Any PMIDs belong to those reactions, and may not test the pair.

betaine aldehyde is produced from betaine aldehyde hydrate.